The MEP pathway of IPP and DMAPP biosynthesis in E
GcpE Is Involved in the 2-C-Methyl-d-Erythritol 4-Phosphate Pathway of Isoprenoid Biosynthesis in Escherichia coli. Boran Altincicek, et al. J Bacteriol. 2001 Apr;183(8):2411-2416. PMC95155, F1

The MEP pathway of IPP and DMAPP biosynthesis in E. coli and genetically engineered synthesis of IPP from exogenously supplied mevalonate. Interrupted lines indicate not fully elucidated steps. Mvk, mevalonate kinase; Pmk, phosphomevalonate kinase; Mpd, mevalonate pyrophosphate decarboxylase; Dxs, DOXP synthase; Dxr, DOXP reductoisomerase; Ipi, IPP isomerase; GAP, d-glyceraldehyde 3-phosphate; P, phosphate; PP, pyrophosphate.

Automatic matches of the figure's words to Homo sapiens gene names (unchecked): INPP5E, CTSL, NLN, RASA1, RGS6, MVK, PMVK, MVD
